Tropisetron
Rattus norvegicus, Comparative Toxicogenomics Database, MeSH D000077526

Tropisetron results in decreased expression of protein:
- Ccl3, Cxcl1, Cxcl2, Icam1, Il6, Tnf (PMID 23285267)

Tropisetron results in increased expression of protein:
- Hmox1 (PMID 23285267)

Tropisetron results in decreased activity of protein:
- Mpo (PMID 23285267)

Interactions in context:
- methyllycaconitine inhibits the reaction [Tropisetron inhibits the reaction [3-nitropropionic acid results in decreased phosphorylation of AKT1 protein]] (PMID 38513929)
- Tropisetron inhibits the reaction [3-nitropropionic acid results in decreased phosphorylation of AKT1 protein] (PMID 38513929)
- methyllycaconitine inhibits the reaction [Tropisetron inhibits the reaction [3-nitropropionic acid results in increased expression of BAX protein]] (PMID 38513929)
- Tropisetron inhibits the reaction [3-nitropropionic acid results in increased expression of BAX protein] (PMID 38513929)
- methyllycaconitine inhibits the reaction [Tropisetron inhibits the reaction [3-nitropropionic acid results in decreased expression of BCL2 protein]] (PMID 38513929)
- Tropisetron inhibits the reaction [3-nitropropionic acid results in decreased expression of BCL2 protein] (PMID 38513929)
- Tropisetron inhibits the reaction [Hydrogen Peroxide results in increased expression of CASP12 protein] (PMID 26286524)
- methyllycaconitine inhibits the reaction [Tropisetron inhibits the reaction [3-nitropropionic acid results in increased expression of CASP3 protein]] (PMID 38513929)
- methyllycaconitine inhibits the reaction [Tropisetron inhibits the reaction [Hydrogen Peroxide results in increased expression of CASP3 protein]] (PMID 26286524)
- Tropisetron inhibits the reaction [3-nitropropionic acid results in increased expression of CASP3 protein] (PMID 38513929)
- Tropisetron inhibits the reaction [Hydrogen Peroxide results in increased expression of CASP3 protein] (PMID 26286524)
- Tropisetron inhibits the reaction [Streptozocin results in increased expression of CASP3 protein] (PMID 36504472)
- Tropisetron inhibits the reaction [Hydrogen Peroxide results in increased activity of CAT protein] (PMID 26286524)
- chromium mesoporphyrin inhibits the reaction [Tropisetron results in decreased expression of CCL3 protein] (PMID 23285267)
- Tropisetron inhibits the reaction [Streptozocin results in increased expression of CST3 protein] (PMID 33387473)
- chromium mesoporphyrin inhibits the reaction [Tropisetron results in decreased expression of CXCL1 protein] (PMID 23285267)
- SB 203580 inhibits the reaction [Tropisetron results in decreased expression of CXCL1 protein] (PMID 23285267)
- chromium mesoporphyrin inhibits the reaction [Tropisetron results in decreased expression of CXCL2 protein] (PMID 23285267)
- SB 203580 inhibits the reaction [Tropisetron results in decreased expression of CXCL2 protein] (PMID 23285267)
- methyllycaconitine inhibits the reaction [Tropisetron inhibits the reaction [3-nitropropionic acid results in decreased activity of HMOX1 protein]] (PMID 38513929)
- SB 203580 inhibits the reaction [Tropisetron results in increased expression of HMOX1 protein] (PMID 23285267)
- Tropisetron inhibits the reaction [3-nitropropionic acid results in decreased activity of HMOX1 protein] (PMID 38513929)
- Tropisetron inhibits the reaction [Hydrogen Peroxide results in decreased expression of HMOX1 protein] (PMID 26286524)
- chromium mesoporphyrin inhibits the reaction [Tropisetron results in decreased expression of ICAM1 protein] (PMID 23285267)
- SB 203580 inhibits the reaction [Tropisetron results in decreased expression of ICAM1 protein] (PMID 23285267)
- methyllycaconitine inhibits the reaction [Tropisetron inhibits the reaction [3-nitropropionic acid results in increased expression of IL1B protein]] (PMID 38513929)
- Tropisetron inhibits the reaction [3-nitropropionic acid results in increased expression of IL1B protein] (PMID 38513929)
- Tropisetron inhibits the reaction [Streptozocin results in increased expression of IL1B protein] (PMID 36504472)
- Tropisetron inhibits the reaction [Vincristine results in increased expression of IL2 protein] (PMID 24374478)
- chromium mesoporphyrin inhibits the reaction [Tropisetron results in decreased expression of IL6 protein] (PMID 23285267)
- SB 203580 inhibits the reaction [Tropisetron results in decreased expression of IL6 protein] (PMID 23285267)
- Tropisetron inhibits the reaction [Streptozocin results in increased expression of IRAK1 protein] (PMID 36504472)
- methyllycaconitine inhibits the reaction [Tropisetron inhibits the reaction [3-nitropropionic acid results in increased phosphorylation of JAK2 protein]] (PMID 38513929)
- Tropisetron inhibits the reaction [3-nitropropionic acid results in increased phosphorylation of JAK2 protein] (PMID 38513929)
- Tropisetron inhibits the reaction [Streptozocin results in increased expression of MIR146A mRNA] (PMID 36504472)
- Tropisetron inhibits the reaction [Streptozocin results in decreased expression of MMP2 mRNA] (PMID 33387473)
- Tropisetron inhibits the reaction [Streptozocin results in decreased expression of MMP9 mRNA] (PMID 33387473)
- chromium mesoporphyrin inhibits the reaction [Tropisetron results in decreased activity of MPO protein] (PMID 23285267)
- SB 203580 inhibits the reaction [Tropisetron results in decreased activity of MPO protein] (PMID 23285267)
- methyllycaconitine inhibits the reaction [Tropisetron inhibits the reaction [3-nitropropionic acid results in decreased expression of NFE2L2 protein]] (PMID 38513929)
- Tropisetron inhibits the reaction [3-nitropropionic acid results in decreased expression of NFE2L2 protein] (PMID 38513929)
- Tropisetron inhibits the reaction [Hydrogen Peroxide results in decreased expression of NFE2L2 protein] (PMID 26286524)
- methyllycaconitine inhibits the reaction [Tropisetron inhibits the reaction [3-nitropropionic acid results in increased phosphorylation of RELA protein]] (PMID 38513929)
- Tropisetron inhibits the reaction [3-nitropropionic acid results in increased phosphorylation of RELA protein] (PMID 38513929)
- Tropisetron inhibits the reaction [Streptozocin results in increased expression of RELA protein] (PMID 36504472)
- Tropisetron inhibits the reaction [Streptozocin results in increased expression of TGFB1 mRNA] (PMID 33387473)
- Tropisetron inhibits the reaction [Streptozocin results in increased expression of TLR4 protein] (PMID 36504472)
- chromium mesoporphyrin inhibits the reaction [Tropisetron results in decreased expression of TNF protein] (PMID 23285267)
- methyllycaconitine inhibits the reaction [Tropisetron inhibits the reaction [3-nitropropionic acid results in increased expression of TNF protein]] (PMID 38513929)
- Tropisetron inhibits the reaction [3-nitropropionic acid results in increased expression of TNF protein] (PMID 38513929)
- Tropisetron inhibits the reaction [Streptozocin results in increased expression of TNF protein] (PMID 36504472)
- Tropisetron inhibits the reaction [Vincristine results in increased expression of TNF protein] (PMID 24374478)
- Tropisetron inhibits the reaction [Streptozocin results in increased expression of TP53 protein] (PMID 33387473)
- Tropisetron inhibits the reaction [Streptozocin results in increased expression of TRAF6 protein] (PMID 36504472)

Effects on cell and tissue processes:
- methyllycaconitine inhibits the reaction [Tropisetron inhibits the reaction [Hydrogen Peroxide results in decreased cellular metabolic process]], in PC12 Cells (PMID 26286524)
- Tropisetron inhibits the reaction [Hydrogen Peroxide results in decreased cellular metabolic process], in PC12 Cells (PMID 26286524)
- Tropisetron inhibits the reaction [[Hydrogen Peroxide affects glutathione metabolic process] which results in decreased abundance of Glutathione], in PC12 Cells (PMID 26286524)
- methyllycaconitine inhibits the reaction [Tropisetron inhibits the reaction [3-nitropropionic acid results in increased negative regulation of succinate dehydrogenase activity]], in Corpus Striatum (PMID 38513929)
- Tropisetron inhibits the reaction [3-nitropropionic acid results in increased negative regulation of succinate dehydrogenase activity], in Corpus Striatum (PMID 38513929)
- methyllycaconitine inhibits the reaction [Tropisetron inhibits the reaction [[3-nitropropionic acid affects response to oxidative stress] which results in increased abundance of Malondialdehyde]], in Corpus Striatum (PMID 38513929)
- Tropisetron inhibits the reaction [[3-nitropropionic acid affects response to oxidative stress] which results in increased abundance of Malondialdehyde], in Corpus Striatum (PMID 38513929)
